One subsystem of OptFlux repository model iAP358, a genome-scale metabolic model of an organism that the file does not name: 4 reactions.

reaction | equation | compartment | EC | gene rule | PMID
leuA | acetyl-CoA + H2O + 3-methyl-2-oxobutanoate -> coenzyme A + 2-isopropylmalate | cytoplasm | - | - | -
leuD | H2O + 2-isopropylmaleate <-> 2-isopropylmalate | cytoplasm | - | - | -
leuC | H2O + 2-isopropylmaleate <-> 3-isopropylmalate | cytoplasm | - | - | -
leuB | NAD(+) + 3-isopropylmalate -> CO2 + NADH + 4-methyl-2-oxopentanoate | cytoplasm | - | - | -

Subsystem: Leucine biosynthesis